Organism: Homo sapiens

Regulation collected from pathway and interaction resources:
- HNF1B (Hepatocyte nuclear factor 1-beta) acts on [this gene product] [SPIKE; PMID 15486044]
- AR (Androgen receptor) regulates transcription of [this gene product] [HTRIdb; PMID 20610535]
- HNF1B (Hepatocyte nuclear factor 1-beta) induces transcription of [this gene product] [ExTRI, NTNU.Curated; PMID 15486044]
- STAT3 (Signal transducer and activator of transcription 3) induces transcription of [this gene product] [ARACNe-GTEx, ENCODE-proximal, ExTRI, GEREDB, NTNU.Curated, TFactS, DoRothEA confidence A; PMID 17922140]

Intercellular roles and location: intracellular

Target: NNMT
Identifier: P40261
Protein name: Nicotinamide N-methyltransferase